uroporphyrinogen I (Homo sapiens): relations recorded in Recon X
The pairs below are inferred automatically from reactions and complexes. Any citations are for those, not for the pair itself.

uroporphyrinogen I is produced from coproporphyrinogen I [PMID 17360334].
uroporphyrinogen I is used to produce coproporphyrinogen I [PMID 17360334].